Pathway figure: A visualized example of sub-pathway mining
Paper: SubpathwayMiner: a software package for flexible identification of pathways. Chunquan Li, et al. Nucleic Acids Res. 2009 Oct;37(19):e131-e131. PMC2770656, F2
Automatic matches of the figure's words to Homo sapiens gene names (unchecked): TCF15

Caption: A visualized example of sub-pathway mining. (a) A metabolic pathway in KEGG, citrate cycle (TCA cycle). (b) The metabolic pathway is converted to the undirected graph using our pathway simplification programming (the function updateGraphs in SubpathwayMiner). (c) A 3-clique sub-pathway in which distance between any two enzymes is no >3. It is mined from the undirected graph that the pathway corresponds to (surrounded by a black line in a and b).
